Msi1 (MGI:MGI:107376)
Organism: Mus musculus
Type: Gene Ontology causal activity model

Annotated activities:
- Msi1 has poly(U) RNA binding [direct assay: PMID 11588182]
- Msi1 has single-stranded RNA binding [direct assay: PMID 11588182]
Other statements:
- Msi1 (located in cytoplasm (part of Deiter's cell; part of cochlear duct)) [direct assay: PMID 15076722]
- Msi1 (located in cytoplasm (part of cochlear duct epithelium; part of sensory epithelial cell)) [direct assay: PMID 15076722]
- Msi1 (located in cytoplasm (part of cochlear duct)) [direct assay: PMID 15076722]
- Msi1 (located in cytoplasm (part of cochlear duct; part of Claudius cell)) [direct assay: PMID 15076722]
- Msi1 (located in cytoplasm (part of cochlear duct; part of Hensen cell)) [direct assay: PMID 15076722]
- Msi1 (located in cytoplasm (part of lateral semicircular canal; part of sensory epithelial cell)) [direct assay: PMID 15076722]
- Msi1 (located in cytoplasm (part of sensory epithelial cell; part of cochlear duct)) [direct assay: PMID 15076722]
- Msi1 (located in cytoplasm) [direct assay: PMID 11588182]
- Msi1 (located in nucleus (part of Deiter's cell; part of cochlear duct)) [direct assay: PMID 15076722]
- Msi1 (located in nucleus (part of Hensen cell; part of cochlear duct)) [direct assay: PMID 15076722]
- Msi1 (located in nucleus (part of cochlear duct; part of Claudius cell)) [direct assay: PMID 15076722]
- Msi1 (located in nucleus (part of inner ear labyrinth; part of sensory epithelial cell)) [direct assay: PMID 15076722]
- Msi1 (located in nucleus (part of sensory epithelial cell; part of cochlear duct)) [direct assay: PMID 15076722]
- Msi1 (located in nucleus (part of sensory epithelial cell; part of internal spiral sulcus)) [direct assay: PMID 15076722]